# GPD2, glycerol-3-phosphate dehydrogenase (NAD(+)) GPD2 (Saccharomyces cerevisiae S288c)

Lipid-related gene in the LIPID MAPS Proteome Database (LMP006992). Gene ID 854095. UniProt P41911.

Synonyms: GPD3
EC Number: 1.1.1.8
Catalytic Activity: sn-glycerol 3-phosphate + NAD(+) = glycerone phosphate + NADH.
Function: Catalyzes the production of glycerol under anaerobic growth conditions. Glycerol production serves as a redox sink by consuming the excess cytosolic NADH during anaerobic metabolism. {ECO:0000269 PubMed:8979347}.
Induction: By anaerobic growth conditions and other conditions leading to accumulation of cytosolic NADH. {ECO:0000269 PubMed:15210723, ECO:0000269 PubMed:9171333}.
Similarity: Belongs to the NAD-dependent glycerol-3-phosphate dehydrogenase family. {ECO:0000305}.
Subcellular Location: Cytoplasm. Mitochondrion.
KEGG pathways: Glycerophospholipid metabolism
BioCyc pathways: phosphatidate biosynthesis II (the glycerol-3-phosphate pathway); superpathway phosphatidate biosynthesis (yeast)
Reactome pathways: Synthesis of PA
GO function: glycerol-3-phosphate dehydrogenase [NAD+] activity (IMP); NAD binding (IEA)
GO process: glycerol-3-phosphate catabolic process (IEA); glycerol metabolic process (IMP); NADH oxidation (IMP)
GO component: cytosol (TAS); glycerol-3-phosphate dehydrogenase complex (IEA); mitochondrion (IDA)
Domains: 6-phosphogluconate dehydrogenase, C-terminal-like; Dehydrogenase, multihelical; Glycerol-3-phosphate dehydrogenase, NAD-dependent; Glycerol-3-phosphate dehydrogenase, NAD-dependent, C-terminal; Glycerol-3-phosphate dehydrogenase, NAD-dependent, N-terminal; Glycerol-3-phosphate dehydrogenase, NAD-dependent, eukaryotic; NAD(P)-binding domain